EC 3.2.1.21: beta-glucosidase (BRENDA) (part 21 of 32)
Reaction: Hydrolysis of terminal, non-reducing beta-D-glucosyl residues with release of beta-D-glucose

Protein in Thermoplasma acidophilum: Ta1323 (Q9HIL6) (strain DSM 1728) [Kim 2009]
Substrates and products in Thermoplasma acidophilum: 4-nitrophenyl beta-D-fucopyranoside + H2O -> 4-nitrophenol + beta-D-fucopyranose [Kim 2009]; 4-nitrophenyl beta-D-galactoside + H2O -> 4-nitrophenol + beta-D-galactose [Kim 2009]; 4-nitrophenyl beta-D-glucopyranoside + H2O -> 4-nitrophenol + D-glucopyranose [Kim 2009]; 4-nitrophenyl beta-D-mannopyranoside + H2O -> 4-nitrophenol + beta-D-mannopyranose [Kim 2009]; no activity is detected for 4-nitrophenyl-beta-D-xylopyranoside, 4-nitrophenyl-beta-L-arabinopyranoside, 4-nitrophenyl-alpha-D-glucopyranoside, 4-nitrophenyl-alpha-D-galactopyranoside, and 4-nitrophenyl-alpha-L-arabinopyranoside [Kim 2009]
Metals and ions in Thermoplasma acidophilum: the enzyme is not activated by the presence of monovalent or divalent cations [Kim 2009]
Inhibitors (-) in Thermoplasma acidophilum: not inhibited by EDTA [Kim 2009]
KM in Thermoplasma acidophilum: 0.2 mM for 4-nitrophenyl-beta-D-fucopyranoside (in 100 mM citrate/phosphate buffer, at pH 6.0 and 90°C) [Kim 2009]; 0.4 mM for 4-nitrophenyl-beta-D-glucopyranoside (in 100 mM citrate/phosphate buffer, at pH 6.0 and 90°C) [Kim 2009]; 1.3 mM for 4-nitrophenyl-beta-D-mannopyranoside (in 100 mM citrate/phosphate buffer, at pH 6.0 and 90°C) [Kim 2009]; 1.5 mM for 4-nitrophenyl-beta-D-galactopyranoside (in 100 mM citrate/phosphate buffer, at pH 6.0 and 90°C) [Kim 2009]
kcat in Thermoplasma acidophilum: 14 s-1 for 4-nitrophenyl-beta-D-mannopyranoside (in 100 mM citrate/phosphate buffer, at pH 6.0 and 90°C) [Kim 2009]; 27 s-1 for 4-nitrophenyl-beta-D-galactopyranoside (in 100 mM citrate/phosphate buffer, at pH 6.0 and 90°C) [Kim 2009]; 141 s-1 for 4-nitrophenyl-beta-D-glucopyranoside (in 100 mM citrate/phosphate buffer, at pH 6.0 and 90°C) [Kim 2009]; 182 s-1 for 4-nitrophenyl-beta-D-fucopyranoside (in 100 mM citrate/phosphate buffer, at pH 6.0 and 90°C) [Kim 2009]
kcat/KM in Thermoplasma acidophilum: 11 mM-1 s-1 for 4-nitrophenyl-beta-D-mannopyranoside (in 100 mM citrate/phosphate buffer, at pH 6.0 and 90°C) [Kim 2009]; 18 mM-1 s-1 for 4-nitrophenyl-beta-D-galactopyranoside (in 100 mM citrate/phosphate buffer, at pH 6.0 and 90°C) [Kim 2009]; 381 mM-1 s-1 for 4-nitrophenyl-beta-D-glucopyranoside (in 100 mM citrate/phosphate buffer, at pH 6.0 and 90°C) [Kim 2009]; 1068 mM-1 s-1 for 4-nitrophenyl-beta-D-fucopyranoside (in 100 mM citrate/phosphate buffer, at pH 6.0 and 90°C) [Kim 2009]
Specific activity in Thermoplasma acidophilum: 0.7 µmol/min/mg (after 68fold purification, using 2-nitrophenyl-beta-D-galactopyranoside as substrate, at pH 6.0 and 90°C) [Kim 2009]; 1.2 µmol/min/mg (crude extract, using 4-nitrophenyl-beta-D-glucopyranoside as substrate, at pH 6.0 and 90°C) [Kim 2009]; 1.7 µmol/min/mg (after 68fold purification, using 2-nitrophenyl-beta-D-fucopyranoside as substrate, at pH 6.0 and 90°C) [Kim 2009]; 1.8 µmol/min/mg (after 68fold purification, using 2-nitrophenyl-beta-D-glucopyranoside as substrate, at pH 6.0 and 90°C) [Kim 2009]; 4.9 µmol/min/mg (after 68fold purification, using 4-nitrophenyl-beta-D-mannopyranoside as substrate, at pH 6.0 and 90°C) [Kim 2009]; 8.5 µmol/min/mg (after 68fold purification, using 4-nitrophenyl-beta-D-galactopyranoside as substrate, at pH 6.0 and 90°C) [Kim 2009]; 82 µmol/min/mg (after 68fold purification, using 4-nitrophenyl-beta-D-glucopyranoside as substrate, at pH 6.0 and 90°C) [Kim 2009]; 113 µmol/min/mg (after 68fold purification, using 4-nitrophenyl-beta-D-fucopyranoside as substrate, at pH 6.0 and 90°C) [Kim 2009]
Subunits in Thermoplasma acidophilum: homodimer (2 * 57000, SDS-PAGE) [Kim 2009]
Molecular weight in Thermoplasma acidophilum: 57000 Da (2 * 57000, SDS-PAGE) [Kim 2009]; 57070 Da (subunit, MALDI-TOF mass spectrometry) [Kim 2009]; 114000 Da (native enzyme, gel filtration) [Kim 2009]
pH optimum in Thermoplasma acidophilum: 6 (the maximum activity of BglA at 75°C is initially at pH 4.5 but after 1 h at 75°C is at pH 6.0) [Kim 2009]
Temperature optimum in Thermoplasma acidophilum: 90 °C [Kim 2009]
pH stability in Thermoplasma acidophilum: 4.5-6 (the enzyme is unstable below pH 6.0, at pH 6.0 its half-life at 75°C is 28 days but at pH 4.5 is 13 h) [Kim 2009]
Purification in Thermoplasma acidophilum: Hi-Trap column chromatography, gel filtration [Kim 2009]
Names used in Thermoplasma acidophilum: BglA [Kim 2009]

Protein in Neurospora crassa: studied in [Shrestha 2015]; gh3-4 (Q7S3R5) [Pei 2016]
Substrates and products in Neurospora crassa: 4-nitrophenyl beta-D-glucopyranoside + H2O -> 4-nitrophenol + D-glucopyranose [Shrestha 2015]; 4-nitrophenyl beta-D-cellobioside + H2O -> 4-nitrophenol + cellobiose [Pei 2016]; 4-nitrophenyl beta-D-glucopyranoside + H2O -> 4-nitrophenol + D-glucose [Pei 2016]; cellobiose + H2O -> 2 D-glucose [Pei 2016]; cellotetraose + 3 H2O -> 4 D-glucose [Pei 2016]; cellotriose + 2 H2O -> 3 D-glucose [Pei 2016]; daidzin + H2O -> daidzein + D-glucose [Pei 2016]; genistein 7-beta-D-glucopyranoside + H2O -> genistein + D-glucose [Pei 2016]; gentobiose + H2O -> 2 D-glucose [Pei 2016]; glycitein 7-O-beta-D-glucopyranoside + H2O -> glycitein + D-glucose [Pei 2016]
Activators (+) in Neurospora crassa: DMSO (10% v/v, 106% of initial activity, 20% v/v, 112.6% of initial activity) [Pei 2016]; ethanol (10% v/v, 180% of initial activity, 20% v/v, 70% of initial activity) [Pei 2016]
Inhibitors (-) in Neurospora crassa: ethanol (10% v/v, 180% of initial activity, 20% v/v, 70% of initial activity) [Pei 2016]; SDS (1 mM, 66.5% residual activity) [Pei 2016]
KM in Neurospora crassa: 0.21 mM for 4-nitrophenyl beta-D-glucopyranoside (pH 5.0, 50°C) [Pei 2016]
Specific activity in Neurospora crassa: 17 µmol/min/mg (37°C, pH 5.0, release of 4-nitrophenol from 4-nitrophenyl beta-D-glucopyranoside, activity in crude-cell-free fungal extracts collected from fungal cultures on Miscanthus cell walls after 4 weeks) [Shrestha 2015]; 31 µmol/min/mg (37°C, pH 5.0, release of 4-nitrophenol from 4-nitrophenyl beta-D-glucopyranoside, activity in crude-cell-free fungal extracts collected from fungal cultures on Miscanthus cell walls after 8 weeks) [Shrestha 2015]; 48 µmol/min/mg (37°C, pH 5.0, release of 4-nitrophenol from 4-nitrophenyl beta-D-glucopyranoside, activity in crude-cell-free fungal extracts collected from fungal cultures on Miscanthus cell walls after 2 weeks) [Shrestha 2015]; 68 µmol/min/mg (37°C, pH 5.0, release of 4-nitrophenol from 4-nitrophenyl beta-D-glucopyranoside, activity in crude-cell-free fungal extracts collected from fungal cultures on Miscanthus cell walls after 1 week) [Shrestha 2015]; 47.6 µmol/min/mg (substrate gentobiose, pH 5.0, 50°C) [Pei 2016]; 75 µmol/min/mg (substrate cellobiose, pH 5.0, 50°C) [Pei 2016]; 143 µmol/min/mg (substrate 4-nitrophenyl beta-D-glucopyranoside, pH 5.0, 50°C) [Pei 2016]
Localisation in Neurospora crassa: extracellular [Shrestha 2015]
Post-translational modification in Neurospora crassa: glycoprotein (sequence contains two potential N-glycosylation sites and sixteen O-glycosylation sites) [Pei 2016]
Subunits in Neurospora crassa: x * 75900, calculated [Pei 2016]
pH optimum in Neurospora crassa: 5 (assay at) [Shrestha 2015]; 5 [Pei 2016]
Temperature optimum in Neurospora crassa: 37 °C (assay at) [Shrestha 2015]; 60 °C [Pei 2016]
pI in Neurospora crassa: 6.2 (calculated) [Pei 2016]
Organic solvents in Neurospora crassa: DMSO (10% v/v, 106% of initial activity, 20% v/v, 112.6% of initial activity) [Pei 2016]; Ethanol (10% v/v, 180% of initial activity, 20% v/v, 70% of initial activity) [Pei 2016]
Cloning in Neurospora crassa: expression in Pichia pastoris [Pei 2016]
Names used in Neurospora crassa: Bgl2 [Pei 2016]; Gh3-4 [Pei 2016]

Protein in Levilactobacillus brevis: studied in [Michlmayr 2010]
Natural substrates and products in Levilactobacillus brevis: the pure glucosidase from Lactobacillus brevis has also side activities of xylosidase, arabinosidase, and cellobiosidase [Michlmayr 2010]
Substrates and products in Levilactobacillus brevis: 4-nitrophenyl beta-D-cellobioside + H2O -> 4-nitrophenol + cellobiose (13% activity compared to 4-nitrophenyl beta-D-glucopyranoside) [Michlmayr 2010]; 4-nitrophenyl beta-D-galactopyranoside + H2O -> 4-nitrophenol + beta-D-galactose (0.1% activity compared to 4-nitrophenyl beta-D-glucopyranoside) [Michlmayr 2010]; 4-nitrophenyl beta-D-glucopyranoside + H2O -> 4-nitrophenol + D-glucopyranose (100% activity) [Michlmayr 2010]; 4-nitrophenyl beta-D-xylopyranoside + H2O -> 4-nitrophenol + beta-D-xylose (46% activity compared to 4-nitrophenyl beta-D-glucopyranoside) [Michlmayr 2010]; 4-nitrophenyl-alpha-L-arabinopyranoside + H2O -> 4-nitrophenol + alpha-L-arabinopyranose (4.9% activity compared to 4-nitrophenyl beta-D-glucopyranoside) [Michlmayr 2010]; cellobiose + H2O -> 2 beta-D-glucose [Michlmayr 2010]; no hydrolysis of 4-nitrophenyl-alpha-L-arabinopyranoside, 4-nitrophenyl-alpha-L-rhamnopyranoside, 4-nitrophenyl-beta-D-mannopyranoside, 4-nitrophenyl-alpha-D-glucopyranoside, 4-nitrophenyl-alpha-D-xylopyranoside, 4-nitrophenyl-alpha-D-mannopyranoside, and 4-nitrophenyl-alpha-D-galactopyranoside [Michlmayr 2010]
Activators (+) in Levilactobacillus brevis: ethanol (in the presence of 16% (v/v) ethanol the enzyme activity is increased more than 2fold) [Michlmayr 2010]; methanol (in the presence of 16% (v/v) methanol the enzyme activity is increased more than 2fold) [Michlmayr 2010]; high concentrations (up to 0.2 M) of fructose, malate, lactate, mannitol and sorbitol have little or no effect on the enzyme activity [Michlmayr 2010]
Inhibitors (-) in Levilactobacillus brevis: D-gluconate (17% of initial activity at 0.2 M) [Michlmayr 2010]; D-gluconic acid delta-lactone (14% of initial activity at 10 mM) [Michlmayr 2010]; D-glucose (59% of initial activity at 0.2 M) [Michlmayr 2010]; the enzyme is not inhibited by D-fructose [Michlmayr 2010]
KM in Levilactobacillus brevis: 0.22 mM for 4-nitrophenyl-beta-D-glucopyranoside (in 0.2 mM citrate-phosphate buffer, pH 5.5, at 37°C) [Michlmayr 2010]; 1.14 mM for 4-nitrophenyl-beta-D-xylopyranoside (in 0.2 mM citrate-phosphate buffer, pH 5.5, at 37°C) [Michlmayr 2010]
Specific activity in Levilactobacillus brevis: 0.1 µmol/min/mg (after 244fold purification, using 4-nitrophenyl-beta-D-glalactopyranoside substrate, as at 37°C) [Michlmayr 2010]; 0.29 µmol/min/mg (crude extract, using 4-nitrophenyl-beta-D-glucopyranoside substrate, at 37°C) [Michlmayr 2010]; 3.5 µmol/min/mg (after 244fold purification, using 4-nitrophenyl-alpha-L-arabinopyranoside substrate, as at 37°C) [Michlmayr 2010]; 9.4 µmol/min/mg (after 244fold purification, using 4-nitrophenyl-beta-D-cellobioside substrate, as at 37°C) [Michlmayr 2010]; 33 µmol/min/mg (after 244fold purification, using 4-nitrophenyl-beta-D-xylopyranoside substrate, as at 37°C) [Michlmayr 2010]; 70.9 µmol/min/mg (after 244fold purification, using 4-nitrophenyl -beta-D-glucopyranoside substrate, as at 37°C) [Michlmayr 2010]
Localisation in Levilactobacillus brevis: cytoplasm [Michlmayr 2010]
Subunits in Levilactobacillus brevis: homotetramer (4 * 80000, SDS-PAGE) [Michlmayr 2010]
Molecular weight in Levilactobacillus brevis: 80000 Da (4 * 80000, SDS-PAGE) [Michlmayr 2010]; 330000 Da (gel filtration) [Michlmayr 2010]
pH optimum in Levilactobacillus brevis: 5.5 [Michlmayr 2010]
Temperature optimum in Levilactobacillus brevis: 45 °C [Michlmayr 2010]
pI in Levilactobacillus brevis: 3.5 (isoelectric focusing) [Michlmayr 2010]
pH stability in Levilactobacillus brevis: 4-7 (the free enzyme is stable at pH 7.0 (half-life of 50 days) but not at pH 4.0 (half-life of 4 days)) [Michlmayr 2010]
Thermal stability in Levilactobacillus brevis: 25-45 °C (the enzyme displays good stability when it is kept at 25 and 37°C, with approximate half-lives of 160 and 3.5 h, respectively. When the enzyme is kept at 45°C, less than 5% of initial activity is detectable after 30 min) [Michlmayr 2010]
Storage in Levilactobacillus brevis: 4°C, in 20 mM citrate-phosphate buffer, half-lives of 4 days at pH 4.0 and 50 days at pH 7.0 [Michlmayr 2010]
Purification in Levilactobacillus brevis: ammonium sulfate precipitation, Macro-Prep methyl HIC column chromatography, Source 15 Q column chromatography, and Sephacryl S-300 gel filtration [Michlmayr 2010]
Names used in Levilactobacillus brevis: beta-D-glucosidase [Michlmayr 2010]

Protein in Periconia sp. BCC 2871: A9UIG0 [Harnpicharnchai 2009]
Substrates and products in Periconia sp. BCC 2871: 4-methylumbelliferyl beta-D-cellobioside + H2O -> 4-methylumbelliferone + cellobiose [Harnpicharnchai 2009]; 4-nitrophenyl beta-D-glucopyranoside + H2O -> 4-nitrophenol + D-glucose [Harnpicharnchai 2009]; carboxymethylcellulose + H2O -> D-glucose + ? [Harnpicharnchai 2009]; cellobiose + H2O -> 2 D-glucose [Harnpicharnchai 2009]; rice straw + H2O -> ? [Harnpicharnchai 2009]
Activators (+) in Periconia sp. BCC 2871: ethanol (10%, 127% of initial activity, 50%, 0.6% of initial activity) [Harnpicharnchai 2009]; glycerol (10%, 121% of initial activity) [Harnpicharnchai 2009]; methanol (10%, 121% of initial activity, 50%, 1.3% of initial activity) [Harnpicharnchai 2009]; propan-2-ol (10%, 107% of initial activity, 50%, 0.2% of initial activity) [Harnpicharnchai 2009]
Inhibitors (-) in Periconia sp. BCC 2871: Cu2+ (1 mM, 5% residual activity) [Harnpicharnchai 2009]; D-glucose [Harnpicharnchai 2009]; EDTA (1 mM, 74% residual activity) [Harnpicharnchai 2009]; Fe2+ (1 mM, 30% residual activity) [Harnpicharnchai 2009]; SDS (1%, 8% residual activity) [Harnpicharnchai 2009]; Zn2+ (1 mM, 51% residual activity) [Harnpicharnchai 2009]
Ki in Periconia sp. BCC 2871: 20 mM for D-glucose (pH 6.0, 70°C) [Harnpicharnchai 2009]
KM in Periconia sp. BCC 2871: 0.04 mM for 4-methylumbelliferyl beta-D-cellobioside (pH 6.0, 70°C) [Harnpicharnchai 2009]; 0.19 mM for 4-nitrophenyl beta-D-glucopyranoside (pH 6.0, 70°C) [Harnpicharnchai 2009]; 0.5 mM for cellobiose (pH 6.0, 70°C) [Harnpicharnchai 2009]
Post-translational modification in Periconia sp. BCC 2871: glycoprotein (sequence contains at least 16 potentiyl N-glycosylation sites. Treatment with PNGase F leads to a decrease in molecular mass) [Harnpicharnchai 2009]
Subunits in Periconia sp. BCC 2871: x * 113000, SDS-PAGE [Harnpicharnchai 2009]
pH optimum in Periconia sp. BCC 2871: 5-6 [Harnpicharnchai 2009]
pH range in Periconia sp. BCC 2871: 4-7 (more than 50% of maximum activity) [Harnpicharnchai 2009]
Temperature optimum in Periconia sp. BCC 2871: 70 °C [Harnpicharnchai 2009]
Temperature range in Periconia sp. BCC 2871: 65-75 °C (more than 90% of maximum activity) [Harnpicharnchai 2009]
pH stability in Periconia sp. BCC 2871: 8 (2 h, no loss of activity) [Harnpicharnchai 2009]
Thermal stability in Periconia sp. BCC 2871: 70 °C (1.5 h, 60% residual activity) [Harnpicharnchai 2009]
Storage in Periconia sp. BCC 2871: 4°C, MOPS buffer, pH 6, stable for at least 6 months [Harnpicharnchai 2009]
Organic solvents in Periconia sp. BCC 2871: Ethanol (10%, 127% of initial activity, 50%, 0.6% of initial activity) [Harnpicharnchai 2009]; Glycerol (10%, 121% of initial activity) [Harnpicharnchai 2009]; isopropanol (10%, 107% of initial activity, 50%, 0.2% of initial activity) [Harnpicharnchai 2009]; Methanol (10%, 121% of initial activity, 50%, 1.3% of initial activity) [Harnpicharnchai 2009]
Cloning in Periconia sp. BCC 2871: expression in Pichia pastoris [Harnpicharnchai 2009]
Application in Periconia sp. BCC 2871: degradation (addition of beta-glucosidase to the rice straw hydrolysis reaction containing a commercial cellulase results in increase of reducing sugars being released) [Harnpicharnchai 2009]
Names used in Periconia sp. BCC 2871: BGL1 [Harnpicharnchai 2009]

Protein in Nakazawaea wickerhamii: studied in [Skory 1996, Freer 1985]
Natural substrates and products in Nakazawaea wickerhamii: 4-O-beta-D-galactopyranosyl-D-glucose + H2O -> beta-D-galactose + D-glucose (lactose) [Skory 1996]; 4-O-beta-D-glucopyranosyl-D-glucose + H2O -> beta-D-glucose + D-glucose (cellobiose) [Skory 1996, Freer 1985]; trehalose + H2O -> beta-D-glucose + ? [Skory 1996]
Substrates and products in Nakazawaea wickerhamii: 4-nitrophenyl beta-D-glucopyranoside + H2O -> 4-nitrophenol + D-glucopyranose (highest activity against aryl-beta-1,4-glucosides) [Skory 1996]; 4-nitrophenyl beta-D-xylopyranoside + H2O -> 4-nitrophenol + beta-D-xylose [Skory 1996]; 4-nitrophenyl beta-D-glucopyranoside + H2O -> 4-nitrophenol + D-glucopyranose [Freer 1985]; cellobiose + H2O -> 2 beta-D-glucose [Freer 1985]
Activators (+) in Nakazawaea wickerhamii: 1-butanol (1.6fold increase of activity) [Skory 1996]; 1-Pentanol (1.6fold increase of activity) [Skory 1996]
Inhibitors (-) in Nakazawaea wickerhamii: 2-butanol (highest decrease of activity in comparison to ethanol and 2-propanol) [Skory 1996]; 2-propanol (higher decrease of activity than for ethanol) [Skory 1996]; beta-D-glucose (end-product inhibition, 42% inhibition at 100 mM) [Skory 1996]; ethanol (decrease of activity) [Skory 1996]
KM in Nakazawaea wickerhamii: 0.28 mM for 4-nitrophenyl-beta-D-glucopyranoside [Skory 1996]; 4.17 mM for 4-nitrophenyl-beta-D-glucopyranoside [Freer 1985]; 67.4 mM for cellobiose [Freer 1985]
Specific activity in Nakazawaea wickerhamii: 10.1 µmol/min/mg [Skory 1996]; 180 µmol/min/mg [Freer 1985]
Localisation in Nakazawaea wickerhamii: intracellular (stimulation of enzyme synthesis by cellobiose as carbohydrate source) [Skory 1996]; extracellular [Freer 1985]; intracellular [Freer 1985]
Source tissue in Nakazawaea wickerhamii: cell culture [Skory 1996, Freer 1985]
Post-translational modification in Nakazawaea wickerhamii: glycoprotein (30.5%, w/w, carbohydrate content) [Freer 1985]
Subunits in Nakazawaea wickerhamii: dimer (2 * 94000, SDS-PAGE) [Skory 1996, Freer 1985]
Molecular weight in Nakazawaea wickerhamii: 94000 Da (2 * 94000, SDS-PAGE) [Skory 1996, Freer 1985]; 180000 Da (gel filtration) [Skory 1996]; 198000 Da (gel filtration) [Freer 1985]
pH optimum in Nakazawaea wickerhamii: 6-6.5 [Skory 1996]; 4-5 [Freer 1985]
Temperature optimum in Nakazawaea wickerhamii: 35 °C [Skory 1996]
Thermal stability in Nakazawaea wickerhamii: 28 °C (labile above) [Skory 1996]; 35 °C (inactivation above) [Freer 1985]
Storage in Nakazawaea wickerhamii: 4°C or -20°C, without loss in activity for more than 6 months [Freer 1985]
Purification in Nakazawaea wickerhamii: to homogeneity, chromatography steps [Skory 1996, Freer 1985]

Protein in Flavobacterium sp.: M64 [Sano 1975]
Natural substrates and products in Flavobacterium sp.: 3-O-beta-D-glucopyranosyl-D-glucopyranose + H2O -> beta-D-glucose + D-glucose (very low activity) [Sano 1975]; 3-O-beta-D-glucopyranosyl-D-glucopyranose + H2O -> beta-D-glucose + D-glucose (laminaribiose) [Sano 1975]; 6-O-beta-D-glucopyranosyl-D-glucose + H2O <=> beta-D-glucose + D-glucose (gentiobiose) [Sano 1975]; 6-O-beta-D-glucopyranosyl-D-glucose + H2O <=> beta-D-glucose + D-glucose (transglycosylation reaction) [Sano 1975]; gentiopentaose + 4 H2O -> 5 D-glucose (specific for beta-1,6-linkages, activity decreases with number of glucose residues) [Sano 1975]; gentiotetraose + 3 H2O -> 4 D-glucose [Sano 1975]; gentiotriose + 2 H2O -> 3 D-glucose [Sano 1975]; luteose + H2O -> beta-D-glucose + ? (very low activity) [Sano 1975]
Substrates and products in Flavobacterium sp.: 4-nitrophenyl beta-D-glucopyranoside + H2O -> 4-nitrophenol + D-glucopyranose [Sano 1975]; gentiobiose + H2O -> 2 beta-D-glucose [Sano 1975]; laminaran + H2O -> beta-D-glucose + ? (low activity) [Sano 1975]; methyl-beta-D-glucoside + H2O -> beta-D-glucose + methanol (very low activity) [Sano 1975]
Inhibitors (-) in Flavobacterium sp.: Ag+ (strong inhibition at 2 mM) [Sano 1975]; beta-D-glucose [Sano 1975]; Cu2+ (strong inhibition at 2 mM) [Sano 1975]; D-glucono-1,5-lactone [Sano 1975]; Fe3+ (strong inhibition at 2 mM) [Sano 1975]; Hg2+ (strong inhibition at 2 mM) [Sano 1975]; N-ethylmaleimide [Sano 1975]; p-chloromercuribenzoic acid [Sano 1975]; Tris (inhibitory effect) [Sano 1975]
KM in Flavobacterium sp.: for luteose (in mg/ml) [Sano 1975]; 0.28 mM for gentiobiose [Sano 1975]; 0.3 mM for Gentiotriose [Sano 1975]; 0.42 mM for Gentiotetraose [Sano 1975]; 0.46 mM for Gentiopentaose [Sano 1975]
Specific activity in Flavobacterium sp.: 65.4 µmol/min/mg [Sano 1975]
Localisation in Flavobacterium sp.: intracellular [Sano 1975]
Source tissue in Flavobacterium sp.: cell culture [Sano 1975]
Molecular weight in Flavobacterium sp.: 49000 Da (gel filtration, SDS-PAGE) [Sano 1975]
pH optimum in Flavobacterium sp.: 5.8 [Sano 1975]
Temperature optimum in Flavobacterium sp.: 40 °C [Sano 1975]
Thermal stability in Flavobacterium sp.: 40 °C (stable below) [Sano 1975]
Purification in Flavobacterium sp.: to homogeneity, chromatography techniques [Sano 1975]

Protein in Paenibacillus sp.: bglA (Q2WGB4) (isolated from soil, gene bglA) [Harada 2005]
Natural substrates and products in Paenibacillus sp.: rice bran hemicellulose + H2O -> ? (the enzyme is involved in degradation) [Harada 2005]
Substrates and products in Paenibacillus sp.: 4-nitrophenyl beta-D-fucopyranoside + H2O -> 4-nitrophenol + beta-D-fucose [Harada 2005]; 4-nitrophenyl beta-D-galactopyranoside + H2O -> 4-nitrophenol + beta-D-galactose [Harada 2005]; 4-nitrophenyl beta-D-glucopyranoside + H2O -> 4-nitrophenol + beta-D-glucose [Harada 2005]; substrate specificity, overview [Harada 2005]; rice bran hemicellulose + H2O -> ? (degradation) [Harada 2005]
Metals and ions in Paenibacillus sp.: Co2+ (14% activation at 1 mM) [Harada 2005]; the enzyme is not affected by Mg2+ [Harada 2005]; Zn2+ (11% activation at 1 mM) [Harada 2005]
Activators (+) in Paenibacillus sp.: the enzyme is induced by growth on rice bran hemicellulose, and slightly by pectin, xylan, and glucose, no effect by EDTA, L-fucose, G-glucuronic acid, D-mannose, L-rhamnose, and D-xylose [Harada 2005]
Inhibitors (-) in Paenibacillus sp.: Ca2+ (12% inhibition at 1 mM) [Harada 2005]; Cu2+ (79% inhibition at 1 mM) [Harada 2005]; D-galactose (46% inhibition at 1.5 mM) [Harada 2005]; D-glucose (76% inhibition at 1.5 mM) [Harada 2005]; D-glucuronic acid (12% inhibition at 1.5 mM) [Harada 2005]; D-mannose (10% inhibition at 1.5 mM) [Harada 2005]; Fe2+ (63% inhibition at 1 mM) [Harada 2005]; Hg2+ (99% inhibition at 1 mM) [Harada 2005]; Mn2+ (40% inhibition at 1 mM) [Harada 2005]; no effect by EDTA, DTT, 2-mercaptoethanol, iodoacetc acid, glutathione, L-fucose, L-rhamnose, and D-xylose [Harada 2005]; NEM (26% inhibition at 1 mM) [Harada 2005]
KM in Paenibacillus sp.: 9.1 mM for 4-nitrophenyl beta-D-glucopyranoside (pH 7.0, 30°C, recombinant enzyme) [Harada 2005]
Specific activity in Paenibacillus sp.: 39.4 µmol/min/mg (substrate 4-nitrophenyl beta-D-glucopyranoside, enzyme expression induced by growth on rice bran hemicellulose) [Harada 2005]; 74.6 µmol/min/mg (purified enzyme) [Harada 2005]
Localisation in Paenibacillus sp.: intracellular [Harada 2005]
Subunits in Paenibacillus sp.: monomer (1 * 50000, recombinant enzyme, SDS-PAGE) [Harada 2005]
Molecular weight in Paenibacillus sp.: 50000 Da (recombinant enzyme, gel filtration) [Harada 2005]
pH optimum in Paenibacillus sp.: 6-7 [Harada 2005]
Temperature optimum in Paenibacillus sp.: 37 °C [Harada 2005]
Thermal stability in Paenibacillus sp.: 40 °C (10 min, loss of 50% activity) [Harada 2005]
Cloning in Paenibacillus sp.: gene bglA, DNA and amino acid sequence determination and analysis, cDNA library construction, expression in Escherichi coli [Harada 2005]
Purification in Paenibacillus sp.: recombinant BglA 52.9fold from Escherichia coli by ammonium sulfate fractionation, ion exchange and adsorption chromatography, and gel filtration [Harada 2005]
Application in Paenibacillus sp.: nutrition (the enzyme is useful in rice polishing by degradation and assimilation of rice bran hemicellulose of the outer grain skin) [Harada 2005]
Names used in Paenibacillus sp.: BglA [Harada 2005]

Protein in Komagataella pastoris: studied in [Turan 2005]
Substrates and products in Komagataella pastoris: 2-nitrophenyl beta-D-glucopyranoside + H2O -> 2-nitrophenol + beta-D-glucose (131% of the activity with 4-nitrophenyl beta-D-glucopyranoside) [Turan 2005]; 4-methylumbelliferyl beta-D-glucoside + H2O -> 4-methylumbelliferol + beta-D-glucose (63% of the activity with 4-nitrophenyl beta-D-glucopyranoside) [Turan 2005]; 4-nitrophenyl beta-D-glucopyranoside + H2O -> 4-nitrophenol + beta-D-glucose [Turan 2005]; 4-nitrophenyl-1-thio-beta-D-glucopyranoside + H2O -> 4-nitrophenol + 1-thio-beta-D-glucose (31% of the activity with 4-nitrophenyl beta-D-glucopyranoside) [Turan 2005]; amygdalin + H2O -> ? (11.3% of the activity with 4-nitrophenyl beta-D-glucopyranoside) [Turan 2005]; beta-gentiobiose + H2O -> 2 D-glucose (6.2% of the activity with 4-nitrophenyl beta-D-glucopyranoside) [Turan 2005]; D-(+)-cellobiose + H2O -> beta-D-glucose (12.9% of the activity with 4-nitrophenyl beta-D-glucopyranoside) [Turan 2005]; linamarin + H2O -> alpha-hydroxyisobutyronitrile + D-glucose (34% of the activity with 4-nitrophenyl beta-D-glucopyranoside) [Turan 2005]; no activity with arbutin [Turan 2005]; n-dodecyl-beta-D-glucopyranoside + H2O -> n-dodecanol + D-Glucose (26% of the activity with 4-nitrophenyl beta-D-glucopyranoside) [Turan 2005]; n-octyl-beta-D-glucopyranoside + H2O -> n-octanol + D-glucose (28% of the activity with 4-nitrophenyl beta-D-glucopyranoside) [Turan 2005]; prunasin + H2O -> D-mandelonitrile + beta-D-glucose (27% of the activity with 4-nitrophenyl beta-D-glucopyranoside) [Turan 2005]; salicin + H2O -> saligenin + D-glucose (10.4% of the activity with 4-nitrophenyl beta-D-glucopyranoside) [Turan 2005]
Inhibitors (-) in Komagataella pastoris: 2-nitrophenyl-beta-D-fucopyranoside (competitively versus substrate 4-nitrophenyl beta-D-glucopyranoside) [Turan 2005]; 4-nitrophenyl-beta-D-fucopyranoside (competitively versus substrate 4-nitrophenyl beta-D-glucopyranoside) [Turan 2005]; D-glucose (competitively versus substrate 4-nitrophenyl beta-D-glucopyranoside) [Turan 2005]; gluconolactone (competitively versus substrate 4-nitrophenyl beta-D-glucopyranoside) [Turan 2005]
Ki in Komagataella pastoris: 0.41 mM for D-glucose (pH 7.3, 40°C, versus substrate 4-nitrophenyl beta-D-glucopyranoside) [Turan 2005]; 0.41 mM for 2-nitrophenyl-beta-D-fucopyranoside (pH 7.3, 40°C, versus substrate 4-nitrophenyl beta-D-glucopyranoside) [Turan 2005]
KM in Komagataella pastoris: 0.096 mM for 4-methylumbelliferyl beta-D-glucoside (pH 7.3, 40°C) [Turan 2005]; 0.12 mM for 4-nitrophenyl beta-D-glucopyranoside (pH 7.3, 40°C) [Turan 2005]; 0.22 mM for 2-nitrophenyl beta-D-glucopyranoside (pH 7.3, 40°C) [Turan 2005]
kcat in Komagataella pastoris: 7.2 s-1 for 4-methylumbelliferyl beta-D-glucoside (pH 7.3, 40°C) [Turan 2005]; 11.6 s-1 for 4-nitrophenyl beta-D-glucopyranoside (pH 7.3, 40°C) [Turan 2005]; 13.7 s-1 for 2-nitrophenyl beta-D-glucopyranoside (pH 7.3, 40°C) [Turan 2005]
Specific activity in Komagataella pastoris: 11 µmol/min/mg (purified enzyme) [Turan 2005]
Localisation in Komagataella pastoris: intracellular [Turan 2005]
Subunits in Komagataella pastoris: tetramer (4 * 70000, SDS-PAGE) [Turan 2005]
Molecular weight in Komagataella pastoris: 70000 Da (4 * 70000, SDS-PAGE) [Turan 2005]; 275000 Da (gel filtration) [Turan 2005]
pH optimum in Komagataella pastoris: 7.3 [Turan 2005]
Temperature optimum in Komagataella pastoris: 40 °C [Turan 2005]
pH stability in Komagataella pastoris: 5.5-9.5 (fairly stable) [Turan 2005]
Purification in Komagataella pastoris: to homogeneity by ammonium sulfate fractionation, gel filtration, ion exchange chromatography, and adsorption chromatography [Turan 2005]

Protein in Phoma sp.: studied in [Choi 2011, Sorensen 2013]; aff. glomerata, GenBank Accession: HQ630999; aff. herbarum, GenBank Accession: HQ630963 [Shrestha 2015]
Substrates and products in Phoma sp.: 4-nitrophenyl beta-D-glucopyranoside + H2O -> 4-nitrophenol + D-glucopyranose [Choi 2011, Sorensen 2013, Shrestha 2015]; cellobiose + H2O -> 2 beta-D-glucose [Choi 2011, Sorensen 2013]
Metals and ions in Phoma sp.: Cu2+ (inhibits activity) [Choi 2011]; Mg2+ (stimulates activity) [Choi 2011]
Inhibitors (-) in Phoma sp.: D-glucono-1,5-lactone [Choi 2011]; D-glucose [Choi 2011, Sorensen 2013]
Ki in Phoma sp.: 0.1 mM for D-glucono-1,5-lactone (pH 4.5, 60°) [Choi 2011]; 1.7 mM for D-glucose (pH 4.5, 60°) [Choi 2011]; 1.7 mM for D-glucose (pH and temperature not specified in the publication) [Sorensen 2013]
KM in Phoma sp.: 0.3 mM for 4-nitrophenyl-beta-D-glucopyranoside (pH 4.5, 60°) [Choi 2011]; 3.2 mM for cellobiose (pH 4.5, 60°) [Choi 2011]; 0.3 mM for 4-nitrophenyl beta-D-glucopyranoside (pH and temperature not specified in the publication) [Sorensen 2013]; 3.2 mM for cellobiose (pH and temperature not specified in the publication) [Sorensen 2013]
kcat in Phoma sp.: 0.5 s-1 for 4-nitrophenyl-beta-D-glucopyranoside (pH 4.5, 60°) [Choi 2011]; 699 s-1 for cellobiose (pH 4.5, 60°) [Choi 2011]
Specific activity in Phoma sp.: 23 µmol/min/mg (37°C, pH 5.0, release of 4-nitrophenol from 4-nitrophenyl beta-D-glucopyranoside, activity in crude-cell-free fungal extracts collected from fungal cultures on Miscanthus cell walls after 1 week, Phoma sp. aff. herbarum, GenBank Accession: HQ630963) [Shrestha 2015]; 160 µmol/min/mg (37°C, pH 5.0, release of 4-nitrophenol from 4-nitrophenyl beta-D-glucopyranoside, activity in crude-cell-free fungal extracts collected from fungal cultures on Miscanthus cell walls after 1 week, Phoma aff. glomerata, GenBank Accession: HQ630999) [Shrestha 2015]; 250 µmol/min/mg (37°C, pH 5.0, release of 4-nitrophenol from 4-nitrophenyl beta-D-glucopyranoside, activity in crude-cell-free fungal extracts collected from fungal cultures on Miscanthus cell walls after 8 weeks, Phoma sp. aff. herbarum, GenBank Accession: HQ630963) [Shrestha 2015]; 309 µmol/min/mg (37°C, pH 5.0, release of 4-nitrophenol from 4-nitrophenyl beta-D-glucopyranoside, activity in crude-cell-free fungal extracts collected from fungal cultures on Miscanthus cell walls after 4 weeks, Phoma sp. aff. herbarum, GenBank Accession: HQ630963) [Shrestha 2015]; 315 µmol/min/mg (37°C, pH 5.0, release of 4-nitrophenol from 4-nitrophenyl beta-D-glucopyranoside, activity in crude-cell-free fungal extracts collected from fungal cultures on Miscanthus cell walls after 2 weeks, Phoma aff. glomerata, GenBank Accession: HQ630999) [Shrestha 2015]; 364 µmol/min/mg (37°C, pH 5.0, release of 4-nitrophenol from 4-nitrophenyl beta-D-glucopyranoside, activity in crude-cell-free fungal extracts collected from fungal cultures on Miscanthus cell walls after 2 weeks, Phoma sp. aff. herbarum, GenBank Accession: HQ630963) [Shrestha 2015]; 406 µmol/min/mg (37°C, pH 5.0, release of 4-nitrophenol from 4-nitrophenyl beta-D-glucopyranoside, activity in crude-cell-free fungal extracts collected from fungal cultures on Miscanthus cell walls after 4 weeks, Phoma aff. glomerata, GenBank Accession: HQ630999) [Shrestha 2015]; 454 µmol/min/mg (37°C, pH 5.0, release of 4-nitrophenol from 4-nitrophenyl beta-D-glucopyranoside, activity in crude-cell-free fungal extracts collected from fungal cultures on Miscanthus cell walls after 8 weeks, Phoma aff. glomerata, GenBank Accession: HQ630999) [Shrestha 2015]
Localisation in Phoma sp.: extracellular [Shrestha 2015]
Subunits in Phoma sp.: tetramer (4 * 110000, gel filtration) [Choi 2011]
Molecular weight in Phoma sp.: 110000 Da (subunit, SDS-PAGE) [Choi 2011]; 440000 Da (native enzyme, tetramer, gel filtration) [Choi 2011]
pH optimum in Phoma sp.: 4.5 [Choi 2011, Sorensen 2013]; 5 (assay at) [Shrestha 2015]
Temperature optimum in Phoma sp.: 60 °C [Choi 2011, Sorensen 2013]; 37 °C (assay at) [Shrestha 2015]
Thermal stability in Phoma sp.: 60 °C (enzyme has a half-life of 53 h at 60°C) [Choi 2011]
Names used in Phoma sp.: beta-glucosidase [Choi 2011]

References:
[Skory 1996] Skory, C.D.; Freer, S.N.; Bothast, R.J. Properties of an intracellular beta-glucosidase purified from the cellobiose-fermenting yeast Candida wickerhamii (1996), Appl. Microbiol. Biotechnol., 546, 353-359.
[Freer 1985] Freer, S.N. Purification and characterization of the extracellular beta-glucosidase produced by Candida wickerhamii (1985), Arch. Biochem. Biophys., 243, 515-522.
[Sano 1975] Sano, K.; Amemura, A.; Harada, T. Purification and properties of a beta-1,6-glucosidase from Flavobacterium (1975), Biochim. Biophys. Acta, 377, 410-420.
[Harada 2005] Harada, K.M.; Tanaka, K.; Fukuda, Y.; Hashimoto, W.; Murata, K. Degradation of rice bran hemicellulose by Paenibacillus sp. strain HC1: gene cloning, characterization and function of beta-D-glucosidase as an enzyme involved in degradation (2005), Arch. Microbiol., 184, 215-224.
[Turan 2005] Turan, Y.; Zheng, M. Purification and characterization of an intracellular beta-glucosidase from the methylotrophic yeast Pichia pastoris (2005), Biochemistry (Moscow), 70, 1363-1368.
[Kim 2009] Kim, H.J.; Park, A.R.; Lee, J.K.; Oh, D.K. Characterization of an acid-labile, thermostable beta-glycosidase from Thermoplasma acidophilum (2009), Biotechnol. Lett., 31, 1457-1462.
[Michlmayr 2010] Michlmayr, H.; Schümann, C.; Barreira Braz Da Silva, N.; Kulbe, K.; Del Hierro, A. Isolation and basic characterization of a beta-glucosidase from a strain of Lactobacillus brevis isolated from a malolactic starter culture (2010), J. Appl. Microbiol., 108, 550-559.
[Choi 2011] Choi, J.Y.; Park, A.R.; Kim, Y.J.; Kim, J.J.; Cha, C.J.; Yoon, J.J. Purification and characterization of an extracellular beta-glucosidase produced by Phoma sp. KCTC11825BP isolated from rotten mandarin peel (2011), J. Microbiol. Biotechnol., 21, 503-508.
[Sorensen 2013] Sorensen, A.; Luebeck, M.; Luebeck, P.S.; Ahring, B.K. Fungal beta-glucosidases: a bottleneck in industrial use of lignocellulosic materials (2013), Biomolecules, 3, 612-631.
[Shrestha 2015] Shrestha, P.; Ibanez, A.B.; Bauer, S.; Glassman, S.I.; Szaro, T.M.; Bruns, T.D.; Taylor, J,W. Fungi isolated from Miscanthus and sugarcane: biomass conversion, fungal enzymes, and hydrolysis of plant cell wall polymers (2015), Biotechnol. Biofuels, 8, 38.
[Pei 2016] Pei, X.; Zhao, J.; Cai, P.; Sun, W.; Ren, J.; Wu, Q.; Zhang, S.; Tian, C. Heterologous expression of a GH3 beta-glucosidase from Neurospora crassa in Pichia pastoris with high purity and its application in the hydrolysis of soybean isoflavone glycosides (2016), Protein Expr. Purif., 119, 75-84 .
[Harnpicharnchai 2009] Harnpicharnchai, P.; Champreda, V.; Sornlake, W.; Eurwilaichitr, L. A thermotolerant beta-glucosidase isolated from an endophytic fungi, Periconia sp., with a possible use for biomass conversion to sugars (2009), Protein Expr. Purif., 67, 1-9. .